# Slc16a2
Organism: Mus musculus
Protein name: Monocarboxylate transporter 8

Ligands in cell-cell communication lists:
- Serpina7 (Thyroxine-binding globulin): listed by Baccin 2020, Cain 2020, LIANA mouse consensus, Skelly 2018; secreted ligand; curators' verdict: not expressed; PMID 12871948
- B1AW62: listed by OmniPath ligrecextra; PMID 12871948
- Liothyronine: listed by MEBOCOST; metabolite transporter
- Thyroxine: listed by MEBOCOST; metabolite transporter